CYTH1: innate immunity interactions
Curated in InnateDB. Organism: Homo sapiens.

- CYTH1 interacts with SNX27 (physical association). coimmunoprecipitation, natural killer cell, acute lymphoblastic leukemia cell line, PMID 17577583
- ITGB2 interacts with CYTH1 (physical association). competition binding, PMID 17321526; pull down, PMID 8706128; two hybrid, PMID 9765275; two hybrid, PMID 10835351; pull down, PMID 10835351
- ITGB2 interacts with CYTH1 (physical association). two hybrid, PMID 8706128; anti bait coimmunoprecipitation, T cell, T-lymphocyte cell line, PMID 8706128